iCstr1054FB23 (BioModels MODEL2304270001): Peptidoglycan biosynthesis
Organism: Corynebacterium striatum
7 reactions and 8 genes.

1. D-alanine-D-alanine ligase (reversible) (ALAALAr), EC 6.3.2.4
   2 D-Alanine + ATP ⇌ ADP + D-Alanyl-D-alanine + H+ + Phosphate  (default)
   Genes: I6I11_01990 or I6I11_04660

2. UDP-N-acetylglucosamine 1-carboxyvinyltransferase (UAGCVT), EC 2.5.1.7
   Phosphoenolpyruvate + UDP-N-acetyl-D-glucosamine → Phosphate + UDP-N-acetyl-3-O-(1-carboxyvinyl)-D-glucosamine  (default)
   Genes: I6I11_06525

3. UDP-N-acetylenolpyruvoylglucosamine reductase (UAPGR), EC 1.3.1.98
   H+ + NADPH + UDP-N-acetyl-3-O-(1-carboxyvinyl)-D-glucosamine → NADP+ + UDP-N-acetylmuramate  (default)
   Genes: I6I11_10615 or I6I11_01145

4. UDP-N-acetylmuramoyl-L-alanine synthetase (UAMAS), EC 6.3.2.8
   L-Alanine + ATP + UDP-N-acetylmuramate → ADP + H+ + Phosphate + UDP-N-acetylmuramoyl-L-alanine  (default)
   Genes: I6I11_04665

5. UDP-N-acetylmuramoyl-L-alanyl-D-glutamate synthetase (UAMAGS), EC 6.3.2.9
   ATP + D-Glutamate + UDP-N-acetylmuramoyl-L-alanine → ADP + H+ + Phosphate + UDP-N-acetylmuramoyl-L-alanyl-D-glutamate  (default)
   Genes: I6I11_04680

6. UDP-N-acetylglucosamine-N-acetylmuramyl-(pentapeptide)pyrophosphoryl-undecaprenol N-acetylglucosamine transferase (UAGPT2), EC 2.4.1.227
   Undecaprenyl-diphospho-N-acetylmuramoyl-L-alanyl-gamma-D-glutamyl-L-lysyl-D-alanyl-D-alanine + UDP-N-acetyl-D-glucosamine → H+ + Undecaprenyl-diphospho-N-acetylmuramoyl-(N-acetylglucosamine)-L-alanyl-gamma-D-glutamyl-L-lysyl-D-alanyl-D-alanine + UDP  (default)
   Genes: I6I11_04670

7. UDP-N-acetylglucosamine-N-acetylmuramyl-(pentapeptide)pyrophosphoryl-undecaprenol N-acetylglucosamine transferase (UAGPT3), EC 2.4.1.227
   UDP-N-acetyl-D-glucosamine + Undecaprenyl-diphospho-N-acetylmuramoyl-L-alanyl-D-glutamyl-meso-2,6-diaminopimeloyl-D-alanyl-D-alanine → H+ + Undecaprenyl-diphospho-N-acetylmuramoyl-(N-acetylglucosamine)-L-ala-D-glu-meso-2,6-diaminopimeloyl-D-ala-D-ala + UDP  (default)
   Genes: I6I11_04670